PLEKHA1 (Homo sapiens): relations recorded in NCI Pathway Interaction Database
Pathway Commons derived these pairs by rule from the database's reactions. Any PMIDs belong to those reactions, and may not test the pair.

PLEKHA1 has its state changed by INPPL1 [PMID 7556092, 8643691, 8723348, 8769125, 9111325, 9660833 and 21 more].